NIFK (MKI67 (FHA domain) interacting nucleolar phosphoprotein)
Signalling relations curated in SPIKE. Organism: Homo sapiens.

- Interacts with: MKI67 [PMID 14659764]